A drug

## Properties
* Formula: C21H24FN3O4. HCl. H2O
* Exact mass: 455.1623
* Mol weight: 455.91

## Efficacy
* Antibacterial, Nucleic acid biosynthesis inhibitor

## Diseases
* Bacterial conjunctivitis

## Targets
* DNA gyrase
* topoisomerase IV

## Class
* Antibacterial
* DG01550  Quinolone
* DG01549  Fluoroquinolone

Name of this drug: Moxifloxacin hydrochloride monohydrate
KEGG drug D11618

## Classification
* Anatomical Therapeutic Chemical (ATC) classification > J ANTIINFECTIVES FOR SYSTEMIC USE > J01 ANTIBACTERIALS FOR SYSTEMIC USE > J01M QUINOLONE ANTIBACTERIALS > J01MA Fluoroquinolones > J01MA14 Moxifloxacin
* Drug groups > Antibacterial > DG01550  Quinolone > DG01549  Fluoroquinolone > DG00626  Moxifloxacin
* Drug classes > Antibacterial > DG01549  Fluoroquinolone

## Comment
* ATC code: J01MA14
* Chemical structure group: DG00626
* Product (DG00626): D00874<JP/US> D11618<US>

## Cross-references
* CAS: 192927-63-2
* PubChem: 405226485
